Relations of Homo sapiens SNAR-I in Comparative Toxicogenomics Database, through Pathway Commons

SNAR-I is affected by benzo[a]pyrene [PMID 27901495]; sodium arsenite [PMID 29301061]; valproic acid [PMID 29154799].